Capsaicin (cpd04218) in ModelSEED biochemistry

formula C18H27NO3, charge 0, mass 305.0; SMILES COc1cc(CNC(=O)CCCC/C=C/C(C)C)ccc1O; InChIKey YKPUWZUDDOIDPM-SOFGYWHQSA-N

Synonyms: (6E)-N-(4-hydroxy-3-methoxybenzyl)-8-methylnon-6-enamide; (E)-8-methyl-N-vanillyl-6-nonenamide; (E)-8-Methyl-N-vanillyl-6-nonenamide; trans-8-methyl-N-vanillyl-6-nonenamide; Isodecenoic acid vanillylamide; Zostrix; isodecenoic acid vanillylamide; trans-8-Methyl-N-vanillyl-6-nonenamide

KEGG C06866; MetaCyc CAPSAICIN; ChEBI 3374

Formed in:
- Vanillylamine + 8-Methyl-6-nonenoic acid <=> H2O + Capsaicin (rxn15958)
- Vanillylamine + (6E)-8-methylnon-6-enoyl-CoA <=> CoA + H+ + Capsaicin (rxn55541)